EC 3.4.21.98: hepacivirin (BRENDA) (part 12 of 17)
Reaction: Hydrolysis of four peptide bonds in the viral precursor polyprotein, commonly with Asp or Glu in the P6 position, Cys or Thr in P1 and Ser or Ala in P1'
kcat in Hepacivirus C: 0.00333 s-1 for Ac-YQEFDEMEECASH [Steinkuhler 1996]; 0.005 s-1 for Ac-EMEECASHLP [Steinkuhler 1996]; 0.005 s-1 for Ac-YQEFDEMEECAS [Steinkuhler 1996]; 0.00667 s-1 for Ac-YQEFDEMEECASHL [Steinkuhler 1996]; 0.00667 s-1 for Ac-YQEFDEMEECASHLP [Steinkuhler 1996]; 0.00833 s-1 for 9-fluorenylmethyloxycarbonyl-YQEFDEMEECASHLPYIEQG [Steinkuhler 1996]; 0.083 s-1 for EAGDDIVPCSMSYTWTGA-OH (pH 7.5, mutant enzyme K136M/R109Q) [Koch 2001]; 0.167 s-1 for EAGDDIVPCSMSYTWTGA-OH (pH 7.5, mutant enzyme K136M) [Koch 2001]; 0.59 s-1 for EAGDDIVPCSMSYTWTGA-OH (pH 7.5, mutant enzyme R109Q) [Koch 2001]; 0.67 s-1 for EAGNNIVPCSMSYTWTGA-OH (pH 7.5, wild-type enzyme) [Koch 2001]; 0.7 s-1 for EAGDDIVPCSMSYTWTGA-OH (pH 7.5, wild-type enzyme) [Koch 2001]; 0.7 s-1 for EAGNDIVPCSMSYTWTGA-OH (pH 7.5, wild-type enzyme) [Koch 2001]; 0.72 s-1 for EAGDDIVPCSMSYTWTGA-OH (pH 7.5, mutant enzyme K165S/R161S) [Koch 2001]; 0.77 s-1 for EAGDDIVPCSMSYTWTGA-OH (pH 7.5, mutant enzyme R161S) [Koch 2001]; 0.78 s-1 for EAGDDIVPCSMSYTWTGA-OH (pH 7.5, mutant enzyme R155S) [Koch 2001]; 0.8 s-1 for EAGDNIVPCSMSYTWTGA-OH (pH 7.5, wild-type enzyme) [Koch 2001]; 0.85 s-1 for EAGDDIVPCSMSYTWTGA-OH (pH 7.5, mutant enzyme R123T) [Koch 2001]; 0.95 s-1 for EAGDDIVPCSMSYTWTGA-OH (pH 7.5, mutant enzyme K165S) [Koch 2001]; 6.08 s-1 for EAGDDIVPCSMSYTWTGA-OH (pH 7.5, mutant enzyme K165S/R161S) [Koch 2001]; 6.08 s-1 for EAGDDIVPCSMSYTWTGA-OH (pH 7.5, mutant enzyme R109Q) [Koch 2001]; 6.08 s-1 for EAGDDIVPCSMSYTWTGA-OH (pH 7.5, mutant enzyme R155S) [Koch 2001]; 6.08 s-1 for EAGDDIVPCSMSYTWTGA-OH (pH 7.5, mutant enzyme R161S) [Koch 2001]; 6.08 s-1 for EAGNNIVPCSMSYTWTGA-OH (pH 7.5, wild-type enzyme) [Koch 2001]; 0.0065 s-1 for o-aminobenzoyl (Abz)-L-Asp-L-Asp-L-Ile-L-Val-L-Pro-L-Cys-L-Ser-L-Met-L-Ser-L-Tyr(3-NO2)-L-Thr-NH2 (pH 7.3, 30°C) [Hamill 2005]; 0.033 s-1 for Ac-DTEDVVP(Nva)-O-4-phenylazophenyl ester (genotype 3 mutant D168Q, 30°C, pH 6.5) [Tong 2006]; 0.095 s-1 for Ac-DTEDVVP(Nva)-O-4-phenylazophenyl ester (genotype 2 and 3 mutant V132L, 30°C, pH 6.5) [Tong 2006]; 0.13 s-1 for Ac-DTEDVVP(Nva)-O-4-phenylazophenyl ester (genotype 3 mutant R123T, 30°C, pH 6.5) [Tong 2006]; 0.133 s-1 for Ac-DTEDVVP(Nva)-O-4-phenylazophenyl ester (genotype 2 mutant V78A/D79E/Q80G/S122K/V321L, 30°C, pH 6.5) [Tong 2006]; 0.16 s-1 for Ac-DTEDVVP(Nva)-O-4-phenylazophenyl ester (genotype 2 mutant V78A/D79E/Q80G, 30°C, pH 6.5) [Tong 2006]; 0.2 s-1 for Ac-DTEDVVP(Nva)-O-4-phenylazophenyl ester (genotype 2 mutant T160A, 30°C, pH 6.5) [Tong 2006]
kcat in Hepacivirus C: 0.22 s-1 for Ac-DTEDVVP(Nva)-O-4-phenylazophenyl ester (genotype 2 mutant D79E, 30°C, pH 6.5) [Tong 2006]; 0.22 s-1 for Ac-DTEDVVP(Nva)-O-4-phenylazophenyl ester (genotype 2 mutant Q80G, 30°C, pH 6.5) [Tong 2006]; 0.25 s-1 for Ac-DTEDVVP(Nva)-O-4-phenylazophenyl ester (genotype 2 mutant S122K/V132L, 30°C, pH 6.5) [Tong 2006]; 0.25 s-1 for Ac-DTEDVVP(Nva)-O-4-phenylazophenyl ester (genotype 3 mutant R123T/D168Q, 30°C, pH 6.5) [Tong 2006]; 0.3 s-1 for Ac-DTEDVVP(Nva)-O-4-phenylazophenyl ester (genotype 2 mutant V78A, 30°C, pH 6.5) [Tong 2006]; 0.3 s-1 for Ac-DTEDVVP(Nva)-O-4-phenylazophenyl ester (genotype 3 mutant R123T/D168Q/V132L, 30°C, pH 6.5) [Tong 2006]; 0.4 s-1 for Ac-DTEDVVP(Nva)-O-4-phenylazophenyl ester (genotype 1b enzyme, 30°C, pH 6.5) [Tong 2006]; 0.43 s-1 for Ac-DTEDVVP(Nva)-O-4-phenylazophenyl ester (genotype 2 enzyme, 30°C, pH 6.5) [Tong 2006]; 0.57 s-1 for Ac-DTEDVVP(Nva)-O-4-phenylazophenyl ester (genotype 3 enzyme, 30°C, pH 6.5) [Tong 2006]; 0.58 s-1 for Ac-DTEDVVP(Nva)-O-4-phenylazophenyl ester (genotype 2 mutant S122K, 30°C, pH 6.5) [Tong 2006]; 0.2 s-1 for Ac-L-Asp-L-Glu-L-Asp-(EDANS)-L-Glu-L-Glu-alpha-aminobutyric acid-PSI[COO]-L-Ala-L-Ser-L-Lys-(DABCYL)-NH2 (mutant A156T, pH 7.8, 30°C) [Lin 2005]; 0.6 s-1 for Ac-L-Asp-L-Glu-L-Asp-(EDANS)-L-Glu-L-Glu-alpha-aminobutyric acid-PSI[COO]-L-Ala-L-Ser-L-Lys-(DABCYL)-NH2 (mutant A156V, pH 7.8, 30°C) [Lin 2005]; 1 s-1 for Ac-L-Asp-L-Glu-L-Asp-(EDANS)-L-Glu-L-Glu-alpha-aminobutyric acid-PSI[COO]-L-Ala-L-Ser-L-Lys-(DABCYL)-NH2 (wild-type, pH 7.8, 30°C) [Lin 2005]; 0.6 s-1 for Ac-Asp-Glu-Lys(TAMRA)-Glu-Glu-AbuPSI[COO]-Ala-Ser-Lys(QSY-7)-amide [Konstantinidis 2007]; 1 s-1 for Ac-Asp-Glu-Lys(TAMRA)-Glu-Glu-AbuPSI[COO]-Ala-Ser-Lys(QSY-7)-amide (operating at wavelengths 524 nm/600 nm (excitation/emission)) [Konstantinidis 2007]; 1.2 s-1 for Ac-Asp-Glu-Lys(TAMRA)-Glu-Glu-AbuPSI[COO]-Ala-Ser-Lys(QSY-7)-amide (operating at wavelengths 515 nm/605 nm (excitation/emission)) [Konstantinidis 2007]; 7.2 s-1 for Ac-Asp-Glu-Lys(TAMRA)-Glu-Glu-AbuPSI[COO]-Ala-Ser-Lys(QSY-7)-amide (in the presence of 0.0174% DDM) [Konstantinidis 2007]; 0.21 s-1 for anthraniloyl-DDIVP-Abu[C(O)-O] AMY(3-NO2)-TW-OH (enzyme from hepatitis C virus genotype 4a, in 1 M MES (pH 5.8), at 23°C) [Massariol 2010]; 0.77 s-1 for anthraniloyl-DDIVP-Abu[C(O)-O] AMY(3-NO2)-TW-OH (enzyme from hepatitis C virus genotype 1b, in 1 M MES (pH 5.8), at 23°C) [Massariol 2010]; 0.83 s-1 for anthraniloyl-DDIVP-Abu[C(O)-O] AMY(3-NO2)-TW-OH (enzyme from hepatitis C virus genotype 6a, in 1 M MES (pH 5.8), at 23°C) [Massariol 2010]
kcat in Hepacivirus C: 0.85 s-1 for anthraniloyl-DDIVP-Abu[C(O)-O] AMY(3-NO2)-TW-OH (enzyme from hepatitis C virus genotype 2a, in 1 M MES (pH 5.8), at 23°C) [Massariol 2010]; 1.7 s-1 for anthraniloyl-DDIVP-Abu[C(O)-O] AMY(3-NO2)-TW-OH (enzyme from hepatitis C virus genotype 5a, in 1 M MES (pH 5.8), at 23°C) [Massariol 2010]; 0.62 s-1 for anthranilyl-DDIVPAbu[C(O)-O]AMY(3-NO2)TW-OH (mutant full-length protease M485A/V524A/Q562A, at 23°C) [Thibeault 2009]; 2.5 s-1 for anthranilyl-DDIVPAbu[C(O)-O]AMY(3-NO2)TW-OH (single chain NS3 protease domain, at 23°C) [Thibeault 2009]
kcat/KM in Hepacivirus C: 160 mM-1 s-1 for anthraniloyl-DDIVP-Abu[C(O)-O] AMY(3-NO2)-TW-OH (enzyme from hepatitis C virus genotype 4a, in 1 M MES (pH 5.8), at 23°C) [Massariol 2010]; 230 mM-1 s-1 for anthraniloyl-DDIVP-Abu[C(O)-O] AMY(3-NO2)-TW-OH (enzyme from hepatitis C virus genotype 2a, in 1 M MES (pH 5.8), at 23°C) [Massariol 2010]; 260 mM-1 s-1 for anthraniloyl-DDIVP-Abu[C(O)-O] AMY(3-NO2)-TW-OH (enzyme from hepatitis C virus genotype 5a, in 1 M MES (pH 5.8), at 23°C) [Massariol 2010]; 300 mM-1 s-1 for anthraniloyl-DDIVP-Abu[C(O)-O] AMY(3-NO2)-TW-OH (enzyme from hepatitis C virus genotype 6a, in 1 M MES (pH 5.8), at 23°C) [Massariol 2010]; 370 mM-1 s-1 for anthraniloyl-DDIVP-Abu[C(O)-O] AMY(3-NO2)-TW-OH (enzyme from hepatitis C virus genotype 1b, in 1 M MES (pH 5.8), at 23°C) [Massariol 2010]; 150 mM-1 s-1 for anthranilyl-DDIVPAbu[C(O)-O]AMY(3-NO2)TW-OH (mutant full-length protease M485A/V524A/Q562A, at 23°C) [Thibeault 2009]; 840 mM-1 s-1 for anthranilyl-DDIVPAbu[C(O)-O]AMY(3-NO2)TW-OH (single chain NS3 protease domain, at 23°C) [Thibeault 2009]
Specific activity in Hepacivirus C: 0.05 µmol/min/mg (substrate 5A/5B a 15 residue synthetic peptide) [Love 1996]; specific and sensitive assay using an internally quenched fluorogenic substrate [Hamill 2005]
Function in Hepacivirus C: physiological function (the impact of NS3/4A protease activity and quasispecies complexity on virus clearance after IFN-based therapy is examined in HCV-HIV-1-coinfected patients: NS3/4A protease efficiency in cleaving caspase recruitment domain adaptor-inducing IFN-beta (Cardif) may be associated with the pegIFN-RBV treatment response) [Aparicio 2011]; physiological function (viral NS3/4A protease activity is responsible for inhibition of hepatitis C virus genomic RNA-induced interferon IL-28 expression upon infection. Hepatitis C virus can trigger type III interferon expression in hosts. As a counter measurement, the virus blocks this antiviral response by using its own NS3/4A protease to target the key adaptor molecules that mediate the activation of NK-kappaB and IRF3) [Ding 2012]; physiological function (membrane-associated peroxidase GPx8 is a cellular substrate of the hepatitis C virus NS3-4A protease. GPx8 is involved in viral particle production but not in HCV entry or RNA replication) [Morikawa 2014]; physiological function (intrahepatic expression of viral protease NS3/4A makes mice resistant to TNF-alpha-induced liver damage and causes an alteration of the intrahepatic cytokine IFN-g and IL-10 and chemokine CCL3, CCL17, CCL22, CXCL9, and CXCL11 profiles toward an anti-inflammatory state. The number of intrahepatic Th1 cells and IFN-g+ T cells in NS3/4A transgenic mice decreases, whereas the amount of Th2 cells increases. The NS3/4A-mediated effects are reversed by ribavirin treatment) [Brenndoerfer 2014]; physiological function (generation of NS3/4A/Lap/LC-1 triple transgenic mouse liver-specifically and conditionally expressing reporter luciferase Fluc, Cre recombinase and reverse tetracycline-controlled transcriptional activator. NS3/4A protein is strictly and conditionally expressed in the liver of doxycycline-induced triple transgenic mice) [Lan 2014]; malfunction (protease competent NS3 has a significant fibrogenic impact in expressing LX-2 cells when compared to protease defective NS3 or GFP control plasmids) [Khanizadeh 2016]; physiological function (possible role of NS3 protease activity of hepatitis C virus in fibrogenesis and miR-122 expression in hepatic stellate cells. Various roles of hepatitis C virus (HCV) NS3 protein in viral pathogenesis are emphasized, especially in the progression of fibrosis and tumors. The expression of miR-122 is downregulated in LX-2 cells transfected with NS3 plasmids, encoding active or defective NS3s, irrespective of protease function. The protease function of NS3 protein is a crucial factor for the induction of hepatic fibrosis but it does not play a complete role in the expression of miR-122. The proteolytically active NS3 protein upregulates TGF-beta1 production) [Khanizadeh 2016]
Function in Hepacivirus C: evolution (the hepatitis C virus (HCV) is a plus stranded RNA virus belonging to the Flaviviridae family. Despite the high mutation rate of HCV, the functionally important residues are highly conserved. These include residues that form the catalytic triad (His57, Asp81, and Ser139), the S1 and S6 pocket, zinc-binding site (Cys97, Cys99, Cys145, and His149) and the substrate binding groove. The epitopes B1, B8 and B9 are over 95% conserved across six major HCV genotypes) [Naeem 2017]; the location of possible B- and T-cell epitopes are predicted in the HCV NS3-4A consensus sequence [Naeem 2017]; evolution (phylogenetic analyses of NS3 proteases sequences) [Dietz 2015]; baseline NS3 quasispecies diversity and complexity is higher in acutely infected subjects compared to a chronic hepatitis C control group. Both parameters are comparable in patients with spontaneous clearance versus treatment-induced acute hepatitis C or development of chronic hepatitis C. Longitudinal NS3 quasispecies kinetics show a trend to a decreasing diversity and complexity within 4 weeks in patients with spontaneous clearance compared to the other groups. Spontaneous clearance of acute hepatitis C, baseline clinical parameters of 82 patients with an acute hepatitis C and HIV coinfection, overview [Dietz 2015]
Localisation in Hepacivirus C: membrane (membrane anchoring of enzyme does not affect substrate/inhibitor recognition) [Hamill 2005]; colocalization with mitochondrial antiviral signaling protein in mitochondrial membrane of host [Li 2005]
Source tissue in Hepacivirus C: blood plasma [Massariol 2010]; baseline NS3 quasispecies diversity and complexity is higher in acutely infected subjects compared to a chronic hepatitis C control group. Both parameters are comparable in patients with spontaneous clearance versus treatment-induced acute hepatitis C or development of chronic hepatitis C. Longitudinal NS3 quasispecies kinetics show a trend to a decreasing diversity and complexity within 4 weeks in patients with spontaneous clearance compared to the other groups [Dietz 2015]
Variants in Hepacivirus C: engineering and phage display of hepatitis C virus NS3 protease and NS4A cofactor peptide as a single-chain protein [Dimasi 1998]; recombinated fused single-chain protease [Taremi 1998]; K136M (slightly higher Km and lower kcat than wild-type) [Steinkuhler 1998]; K136R (slightly higher Km and slightly lower kcat than wild-type) [Steinkuhler 1998]; R155S (higher Km and lower kcat than wild-type) [Steinkuhler 1998]; K136M (the turnover number for EAGDDIVPCSMSYTWTGA-OH is 23% of the turnover number for the wild-type enzyme, the Km-value for EAGDDIVPCSMSYTWTGA-OH is 80% of the wild-type value. The KI-value for acetyl-Asp-Glu-(diaminopropionyl)-(N-beta-dansyl)-Glu-(beta-cyclohexylalanine)-Cys-OH 7.8fold higher than the wild-type value) [Koch 2001]; K136M/R109Q (the turnover number for EAGDDIVPCSMSYTWTGA-OH is 12% of the turnover number for the wild-type enzyme, the Km-value for EAGDDIVPCSMSYTWTGA-OH is 2.4fold higher than the wild-type value. The KI-value for acetyl-Asp-Glu-(diaminopropionyl)-(N-beta-dansyl)-Glu-(beta-cyclohexylalanine)-Cys-OH 7.8fold higher than the wild-type value) [Koch 2001]; K165S (the turnover number for EAGDDIVPCSMSYTWTGA-OH is nearly identical to the turnover number for the wild-type enzyme, the Km-value for EAGDDIVPCSMSYTWTGA-OH is 1.53fold higher than the wild-type value) [Koch 2001]; K165S/R161S (the turnover number for EAGDDIVPCSMSYTWTGA-OH is nearly identical to the turnover number for the wild-type enzyme, the Km-value for EAGDDIVPCSMSYTWTGA-OH is 10.8fold higher than the wild-type value. The KI-value for acetyl-Asp-Glu-(diaminopropionyl)-(N-beta-dansyl)-Glu-(beta-cyclohexylalanine)-Cys-OH 4.5fold higher than the wild-type value) [Koch 2001]; R109Q (the turnover number for EAGDDIVPCSMSYTWTGA-OH is 60% of the turnover number for the wild-type enzyme, the Km-value for EAGDDIVPCSMSYTWTGA-OH is 3.64fold higher than the wild-type value. The KI-value for acetyl-Asp-Glu-(diaminopropionyl)-(N-beta-dansyl)-Glu-(beta-cyclohexylalanine)-Cys-OH 1.9fold higher than the wild-type value) [Koch 2001]; R123T (the turnover number for EAGDDIVPCSMSYTWTGA-OH is 1.2fold higher than the turnover number for the wild-type enzyme, the Km-value for EAGDDIVPCSMSYTWTGA-OH is 2.4fold higher than the wild-type value. The KI-value for acetyl-Asp-Glu-(diaminopropionyl)-(N-beta-dansyl)-Glu-(beta-cyclohexylalanine)-Cys-OH 1.5fold higher than the wild-type value) [Koch 2001]; R155S (the turnover number for EAGDDIVPCSMSYTWTGA-OH is 78% of the turnover number for the wild-type enzyme, the Km-value for EAGDDIVPCSMSYTWTGA-OH is 2.4fold higher than the wild-type value. The KI-value for acetyl-Asp-Glu-(diaminopropionyl)-(N-beta-dansyl)-Glu-(beta-cyclohexylalanine)-Cys-OH 3.2fold higher than the wild-type value) [Koch 2001]
Variants in Hepacivirus C: R161S (the turnover number for EAGDDIVPCSMSYTWTGA-OH is 1.1fold higher than the turnover number for the wild-type enzyme, the Km-value for EAGDDIVPCSMSYTWTGA-OH is 2fold higher than the wild-type value. The KI-value for acetyl-Asp-Glu-(diaminopropionyl)-(N-beta-dansyl)-Glu-(beta-cyclohexylalanine)-Cys-OH 1.4fold higher than the wild-type value) [Koch 2001]; K136M (IC50 for CO1a is 2-[1-[1-(1-carbamoyl-3-methyl-butylcarbamoyl)-2-carboxy-ethylcarbamoyl]-2-cyclohexyl-ethylcarbamoyl]-cyclohexanecarboxylic acid of that of the wild-type enzyme) [Ingallinella 2002]; K136R (IC50 for 2-[1-[1-(1-carbamoyl-3-methyl-butylcarbamoyl)-2-carboxy-ethylcarbamoyl]-2-cyclohexyl-ethylcarbamoyl]-cyclohexanecarboxylic acid is 53% of that of the wild-type enzyme) [Ingallinella 2002]; K136S (IC50 for 2-[1-[1-(1-carbamoyl-3-methyl-butylcarbamoyl)-2-carboxy-ethylcarbamoyl]-2-cyclohexyl-ethylcarbamoyl]-cyclohexanecarboxylic acid is 1.6fold higher than that of the wild-type enzyme) [Ingallinella 2002]; R109Q (IC50 for 2-[1-[1-(1-carbamoyl-3-methyl-butylcarbamoyl)-2-carboxy-ethylcarbamoyl]-2-cyclohexyl-ethylcarbamoyl]-cyclohexanecarboxylic acid is more than 9fold higher than that of the wild-type enzyme) [Ingallinella 2002]; C159S (mutant enzyme displays wild-type catalytic activity and susceptibility to inhibition by the S-S linked inhibitor) [Liu 2003]; C993V (inactive mutant enzyme) [Mak 2001]; S1165A (inactive mutant enzyme) [Mak 2001]; K136M (Ki-values for the inhibitory amides 17,18 and 19 are about 2fold higher than that of the wild-type enzyme) [Colarusso 2003]; K136R (mutant is inhibited by the amides 17, 18 and 19 to nearly the same extent as the wild-type enzyme) [Colarusso 2003]; D168Q (mutation in strain 1a, mutation has no impact on inhibition profile) [Beyer 2001]; Q168D (mutation in strain 3a, mutation has no impact on inhibition profile) [Beyer 2001]; R123T (mutation in strain 1a, inhibition profile is identical to that of enzyme from 3a strain) [Beyer 2001]; R123T/D168Q (mutation in strain 1a, inhibition profile is identical to that of enzyme from 3a strain) [Beyer 2001]; T123R (mutation in strain 3a, inhibition profile is identical to that of enzyme from 1a strain) [Beyer 2001]; T123R/Q168D (mutation in strain 3a, inhibition profile is identical to that of enzyme from 1a strain) [Beyer 2001]; analysis (versatile system for monitoring the activity of enzyme in mammalian cells relying on coexpression of enzyme and an artificial substrate containing a reporter domain and an intracellular targeting sequence separated by an enzyme-specific cleavage site) [Pacini 2004]
Variants in Hepacivirus C: D168Q (genotype 3 mutant, 30% decrease in Km-value) [Tong 2006]; D79E (genotype 2 mutant, 50% increase in Km-value) [Tong 2006]; Q80G (genotype 2 mutant, 50% increase in Km-value) [Tong 2006]; R123T (genotype 3 mutant, 40% increase in Km-value) [Tong 2006]; R123T/D168Q (genotype 3 mutant, slight decrease in Km-value) [Tong 2006]; R123T/D168Q/V132L (genotype 3 mutant, slight decrease in Km-value) [Tong 2006]; S122K (genotype 2 mutant, 30% increase in Km-value) [Tong 2006]; S122K/V132L (genotype 2 mutant, 2fold increase in Km-value) [Tong 2006]; T160A (genotype 2 mutant, 40% increase in Km-value) [Tong 2006]; V132L (genotype 2 and 3 mutant, 4fold decrease in kcat value) [Tong 2006]; V78A (genotype 2 mutant, 50% increase in Km-value) [Tong 2006]; V78A/D79E/Q80G (genotype 2 mutant, 3fold increase in Km-value) [Tong 2006]; V78A/D79E/Q80G/S122K/V321L (genotype 2 mutant, 2fold increase in Km-value) [Tong 2006]; A156S (resistant to inhibitor VX-950, sensitive to inhibitor BILN 2061) [Lin 2005]; A156T (resistant to both inhibotors VX-950 and BILN 2061, diminished replication capacity in a transient replicon cell system) [Lin 2005]; A156V (resistant to both inhibotors VX-950 and BILN 2061, diminished replication capacity in a transient replicon cell system) [Lin 2005]; D168A (sensitive to inhibitor VX-950, resistant to inhibitor BILN 2061) [Lin 2005]; D168V (sensitive to inhibitor VX-950, resistant to inhibitor BILN 2061) [Lin 2005]; sequentially mutated 180 protease-domain residues to Ala or Gly in a functional full-length NS3/4A gene. Most (87%) protease residues can be replaced and protease activity is retained, suggesting that the protease has an unexpectedly high plasticity [Soderholm 2006]; C1123A (reduces NS2/3 auto-cleavage and NS3 protease activity) [Tedbury 2007]; C1125A (reduces NS2/3 auto-cleavage and NS3 protease activity) [Tedbury 2007]; C1171A (reduces NS2/3 auto-cleavage and NS3 protease activity) [Tedbury 2007]; C1185A (has no effect on NS2/3 auto-cleavage and NS3 protease activity) [Tedbury 2007]; C922A (reduces NS2/3 auto-cleavage, but has no effect on NS3 protease activity) [Tedbury 2007]; DELTA1197 (reduces both protease activities to undetectable levels) [Tedbury 2007]; H1175A (reduces NS3 protease activity by 70%, but has no effect on NS2/3 auto-cleavage. NS3 protease activity of mutant H1175A is 3fold more sensitive to zinc chelation than wild-type in the presence of the NS4A peptide, but is indistinguishable from wild-type in the absence of the NS4A peptide) [Tedbury 2007]
Variants in Hepacivirus C: H952A (totally abolishes auto-cleavage of the NS2/3 precursor) [Tedbury 2007]; L1026P/A1027P (totally abolishes auto-cleavage of the NS2/3 precursor) [Tedbury 2007]; S1165A (completely abrogates NS3 protease activity, but has no effect on NS2/3 auto-cleavage) [Tedbury 2007]; A156S (confers resistance to SCH-503034) [De Francesco 2007]; A156S (reduced sensitivity to BILN-2061, fully catalytically functional) [De Francesco 2007]; A156T (reduced sensitivity to BILN-2061, confers high levels of resistance to SCH-503034 fully catalytically functional) [De Francesco 2007]; A156V (reduced sensitivity to BILN-2061, confers high levels of resistance to SCH-503034, fully catalytically functional) [De Francesco 2007]; D158A (reduced sensitivity to BILN-2061, fully catalytically functional) [De Francesco 2007]; D158V (reduced sensitivity to BILN-2061, fully catalytically functional) [De Francesco 2007]; D168A (reduced sensitivity to BILN-2061, fully catalytically functional) [De Francesco 2007]; D168V (reduced sensitivity to BILN-2061, fully catalytically functional) [De Francesco 2007]; R155K (confers moderate level of resistance to SCH-503034) [De Francesco 2007]; R155M (confers moderate level of resistance to SCH-503034) [De Francesco 2007]; R155Q (reduced sensitivity to BILN-2061, fully catalytically functional) [De Francesco 2007]; R155S (confers moderate level of resistance to SCH-503034) [De Francesco 2007]; R155T (confers moderate level of resistance to SCH-503034) [De Francesco 2007]; T54A (confers moderate level of resistance to SCH-503034 and low-level of resistance to BILN-2061) [De Francesco 2007]; T54S (confers moderate level of resistance to SCH-503034) [De Francesco 2007]; V170A (does not affect replicon fitness, confers resistance to SCH-503034 and low-level of resistance to BILN-2061) [De Francesco 2007]; V36A (confers moderate level of resistance to SCH-503034) [De Francesco 2007]; V36L (confers moderate level of resistance to SCH-503034) [De Francesco 2007]; V36M (confers moderate level of resistance to SCH-503034) [De Francesco 2007]; A156T (replicon capacity 16% as compared to wild-type) [Zhou 2008]; T54A (6.3fold loss of sensitivity to telaprevir. Replicon capacity 65% as compared to wild-type. Remains fully sensitive to IFN-alpha and ribavirin) [Zhou 2008]; V34A (7.4fold loss of sensitivity to telaprevir. Replicon capacity 104% as compared to wild-type. Remains fully sensitive to IFN-alpha and ribavirin) [Zhou 2008]; V36A/A156T (more than 62fold loss of sensitivity to telaprevir. Replicon capacity 9% as compared to wild-type) [Zhou 2008]
Variants in Hepacivirus C: V36A/R155K (ca. 40fold loss of sensitivity to telaprevir. Replicon capacity 57% as compared to wild-type. Remains fully sensitive to IFN-alpha and ribavirin) [Zhou 2008]; V36A/R155T (more than 62fold loss of sensitivity to telaprevir. Replicon capacity 23% as compared to wild-type. Remains fully sensitive to IFN-alpha and ribavirin) [Zhou 2008]; V36A/T54A (20.1fold loss of sensitivity to telaprevir. Replicon capacity 8% as compared to wild-type) [Zhou 2008]; V36G (11.2fold loss of sensitivity to telaprevir. Replicon capacity 59% as compared to wild-type) [Zhou 2008]; V36L (2.2fold loss of sensitivity to telaprevir) [Zhou 2008]; V36M (except for the side chain of Met36, the V36M variant structure is identical to that of the wild-type apoenzyme. 7fold loss of sensitivity to telaprevir. Replicon capacity 77% as compared to wild-type. Remains fully sensitive to IFN-alpha and ribavirin) [Zhou 2008]; V36M/R155K (ca. 62fold loss of sensitivity to telaprevir. Replicon capacity 42% as compared to wild-type. Remains fully sensitive to IFN-alpha and ribavirin) [Zhou 2008]; V36M/R155T (more than 62fold loss of sensitivity to telaprevir. Replicon capacity 36% as compared to wild-type. Remains fully sensitive to IFN-alpha and ribavirin) [Zhou 2008]; NS3 mutants lacking the helicase domain retained the ability to control virus signaling initiated by retinoic acid-inducible gene-I or melanoma differentiation antigen 5 and suppress the downstream activation of interferon regulatory factor-3 and nuclear factor kappaB through the targeted proteolysis of interferon promoter stimulator-1. Regulation is abrogated by truncation of the NS3 protease domain or by point mutations that ablate protease activity [Johnson 2007]; S1165A (full-length NS3-4A harboring a protease activate site mutation, cannot cleave NS5AB polyprotein) [Johnson 2007]; R155G (decreased sensitivity to telaprevir and replication capacity in replicon cells) [Zhou 2007]; R155I (decreased sensitivity to telaprevir and replication capacity in replicon cells) [Zhou 2007]; R155K (crystal structure of the R155K protease is essentially identical to that of the wild-type apoenzyme except for the side chain of mutated residue 155. Decreased sensitivity to telaprevir and replication capacity in replicon cells. Remains fully sensitive to IFN-alpha) [Zhou 2007]; R155M (decreased sensitivity to telaprevir and replication capacity in replicon cells. Remains fully sensitive to IFN-alpha) [Zhou 2007]; R155S (decreased sensitivity to telaprevir and replication capacity in replicon cells) [Zhou 2007]

References:
[Love 1996] Love, R.A.; Parge, H.E.; Wickersham, J.A.; Hostomsky, Z.; Habuka, N.; Moomaw, E.W.; Adachi, T.; Hostomska, Z. The crystal structure of hepatitis C virus NS3 proteinase reveals a trypsin-like fold and a structural zinc binding site (1996), Cell, 87, 331-342.
[Dimasi 1998] Dimasi, N.; Pasquo, A.; Martin, F.; di Marco, S.; Steinkuhler, C.; Cortese, R.; Sollazzo, M. Engineering, characterization and phage display of hepatitis C virus NS3 protease and NS4A cofactor peptide as a single-chain protein (1998), Protein Eng., 11, 1257-1265.
[Taremi 1998] Taremi, S.S.; Beyer, B.; Maher, M.; Yao, N.; Prosise, W.; Weber, P.C.; Malcolm, B.A. Construction, expression, and characterization of a novel fully activated recombinant single-chain hepatitis C virus protease (1998), Protein Sci., 7, 2143-2149.
[Steinkuhler 1998] Steinkuhler, C.; Biasiol, G.; Brunetti, M.; Urbani, A.; Koch, U.; Cortese, R.; Pessi, A.; de Francesco, R. Product inhibition of the hepatitis C virus NS3 protease (1998), Biochemistry, 37, 8899-8905.
[Steinkuhler 1996] Steinkuhler, C.; Urbani, A.; Tomei, L.; Biasiol., G.; Sardana, M.; Bianchi, E.; Pessi, A.; de Francesco, R. Activity of purified hepatitis C virus protease NS3 on peptide substrates (1996), J. Virol., 70, 6694-6700.
[Koch 2001] Koch, U.; Biasiol, G.; Brunetti, M.; Fattori, D.; Pallaoro, M.; Steinkühler, C. Role of charged residues in the catalytic mechanism of hepatitis C virus NS3 protease: electrostatic precollision guidance and transition-state stabilization (2001), Biochemistry, 40, 631-640.
[Ingallinella 2002] Ingallinella, P.; Fattori, D.; Altamura, S.; Steinkuhler, C.; Koch, U.; Cicero, D.; Bazzo, R.; Cortese, R.; Bianchi, E.; Pessi, A. Prime site binding inhibitors of a serine protease: NS3/4A of hepatitis C virus (2002), Biochemistry, 41, 5483-5492.
[Liu 2003] Liu, Y.; Saldivar, A.; Bess, J.; Solomon, L.; Chen, C.M.; Tripathi, R.; Barrett, L.; Richardson, P.L.; Molla, A.; Kohlbrenner, W.; Kati, W. Investigating the origin of the slow-binding inhibition of HCV NS3 serine protease by a novel substrate based inhibitor (2003), Biochemistry, 42, 8862-8869.
[Mak 2001] Mak, P.; Palant, O.; Labonte, P.; Plotch, S. Reconstitution of hepatitis C virus protease activities in yeast (2001), FEBS Lett., 503, 13-18.
[Colarusso 2003] Colarusso, S.; Koch, U.; Gerlach, B.; Steinkuhler, C.; De Francesco, R.; Altamura, S.; Matassa, V.G.; Narjes, F. Phenethyl amides as novel noncovalent inhibitors of hepatitis C virus NS3/4A protease: discovery, initial SAR, and molecular modeling (2003), J. Med. Chem., 46, 345-348.
[Beyer 2001] Beyer, B.M.; Zhang, R.; Hong, Z.; Madison, V.; Malcolm, B.A. Effect of naturally occurring active site mutations on hepatitis C virus NS3 protease specificity (2001), Proteins Struct. Funct. Genet., 43, 82-88.
[Pacini 2004] Pacini, L.; Bartholomew, L.; Vitelli, A.; Migliaccio, G. Reporter substrates for assessing the activity of the hepatitis C virus NS3-4A serine protease in living cells (2004), Anal. Biochem., 331, 46-59.
[Hamill 2005] Hamill, P.; Jean, F. Enzymatic characterization of membrane-associated hepatitis C virus NS3-4A heterocomplex serine protease activity expressed in human cells (2005), Biochemistry, 44, 6586-6596.
[Tong 2006] Tong, X.; Guo, Z.; Wright-Minogue, J.; Xia, E.; Prongay, A.; Madison, V.; Qiu, P.; Venkatraman, S.; Velazquez, F.; Njoroge, F.G.; Malcolm, B.A. Impact of naturally occurring variants of HCV protease on the binding of different classes of protease inhibitors (2006), Biochemistry, 45, 1353-1361.
[Lin 2005] Lin, C.; Gates, C.A.; Rao, B.G.; Brennan, D.L.; Fulghum, J.R.; Luong, Y.P.; Frantz, J.D.; Lin, K.; Ma, S.; Wei, Y.Y.; Perni, R.B.; Kwong, A.D. In vitro studies of cross-resistance mutations against two hepatitis C virus serine protease inhibitors, VX-950 and BILN 2061 (2005), J. Biol. Chem., 280, 36784-36791.
[Li 2005] Li, X.D.; Sun, L.; Seth, R.B.; Pineda, G.; Chen, Z.J. Hepatitis C virus protease NS3/4A cleaves mitochondrial antiviral signaling protein off the mitochondria to evade innate immunity (2005), Proc. Natl. Acad. Sci. USA, 102, 17717-17722.
[Soderholm 2006] Soderholm, J.; Sallberg, M. A complete mutational fitness map of the hepatitis C virus nonstructural 3 protease: Relation to recognition by cytotoxic T lymphocytes (2006), J. Infect. Dis., 194, 1724-1728.
[Tedbury 2007] Tedbury, P.R.; Harris, M. Characterisation of the role of zinc in the hepatitis C virus NS2/3 auto-cleavage and NS3 protease activities (2007), J. Mol. Biol., 366, 1652-1660.
[De Francesco 2007] De Francesco, R.; Carfi, A. Advances in the development of new therapeutic agents targeting the NS3-4A serine protease or the NS5B RNA-dependent RNA polymerase of the hepatitis C virus (2007), Adv. Drug Deliv. Rev., 59, 1242-1262.
[Konstantinidis 2007] Konstantinidis, A.K.; Richardson, P.L.; Kurtz, K.A.; Tripathi, R.; Chen, C.M.; Huang, P.; Randolph, J.; Towne, D.; Donnelly, J.; Warrior, U.; Middleton, T.; Kati, W.M. Longer wavelength fluorescence resonance energy transfer depsipeptide substrates for hepatitis C virus NS3 protease (2007), Anal. Biochem., 368, 156-167.
[Zhou 2008] Zhou, Y.; Bartels, D.J.; Hanzelka, B.L.; Mueh, U.; Wei, Y.; Chu, H.M.; Tigges, A.M.; Brennan, D.L.; Rao, B.G.; Swenson, L.; Kwong, A.D.; Lin, C. Phenotypic characterization of resistant Val36 variants of hepatitis C virus NS3-4A serine protease (2008), Antimicrob. Agents Chemother., 52, 110-120.
[Johnson 2007] Johnson, C.L.; Owen, D.M.; Gale, M. Functional and therapeutic analysis of hepatitis C virus NS3.4A protease control of antiviral immune defense (2007), J. Biol. Chem., 282, 10792-10803.
[Zhou 2007] Zhou, Y.; Mueh, U.; Hanzelka, B.L.; Bartels, D.J.; Wei, Y.; Rao, B.G.; Brennan, D.L.; Tigges, A.M.; Swenson, L.; Kwong, A.D.; Lin, C. Phenotypic and structural analyses of hepatitis C virus NS3 protease Arg155 variants: sensitivity to telaprevir (VX-950) and interferon alpha (2007), J. Biol. Chem., 282, 22619-22628.
[Massariol 2010] Massariol, M.J.; Zhao, S.; Marquis, M.; Thibeault, D.; White, P.W. Protease and helicase activities of hepatitis C virus genotype 4, 5, and 6 NS3-NS4A proteins (2010), Biochem. Biophys. Res. Commun., 391, 692-697.
[Thibeault 2009] Thibeault, D.; Massariol, M.J.; Zhao, S.; Welchner, E.; Goudreau, N.; Gingras, R.; Llinas-Brunet, M.; White, P.W. Use of the fused NS4A peptide-NS3 protease domain to study the importance of the helicase domain for protease inhibitor binding to hepatitis C virus NS3-NS4A (2009), Biochemistry, 48, 744-753.
[Aparicio 2011] Aparicio, E.; Franco, S.; Parera, M.; Andres, C.; Tural, C.; Clotet, B.; Martinez, M.A. Complexity and catalytic efficiency of hepatitis C virus (HCV) NS3 and NS4A protease quasispecies influence responsiveness to treatment with pegylated interferon plus ribavirin in HCV/HIV-coinfected patients (2011), J. Virol., 85, 5961-5969.
[Ding 2012] Ding, Q.; Huang, B.; Lu, J.; Liu, Y.J.; Zhong, J. Hepatitis C virus NS3/4A protease blocks IL-28 production (2012), Eur. J. Immunol., 42, 2374-2382.
[Morikawa 2014] Morikawa, K.; Gouttenoire, J.; Hernandez, C.; Dao Thi, V.L.; Tran, H.T.; Lange, C.M.; Dill, M.T.; Heim, M.H.; Donze, O.; Penin, F.; Quadroni, M.; Moradpour, D. Quantitative proteomics identifies the membrane-associated peroxidase GPx8 as a cellular substrate of the hepatitis C virus NS3-4A protease (2014), Hepatology, 59, 423-433.
[Brenndoerfer 2014] Brenndoerfer, E.D.; Brass, A.; Karthe, J.; Ahlen, G.; Bode, J.G.; Saellberg, M. Cleavage of the T cell protein tyrosine phosphatase by the hepatitis C virus nonstructural 3/4A protease induces a Th1 to Th2 shift reversible by ribavirin therapy (2014), J. Immunol., 192, 1671-1680.
[Lan 2014] Lan, H.Y.; Zhao, Y.; Yang, J.; Sun, M.N.; Lei, Y.F.; Yao, M.; Huang, X.J.; Zhang, J.M.; Xu, Z.K.; Lue, X.; Yin, W. Establishment of a novel triple-transgenic mouse: conditionally and liver-specifically expressing hepatitis C virus NS3/4A protease (2014), Mol. Biol. Rep., 41, 7349-7359.
[Khanizadeh 2016] Khanizadeh, S.; Ravanshad, M.; Hosseini, S.; Davoodian, P.; Zadeh, A.; Sabahi, F.; Sarvari, J.; Khanlari, Z.; Hasani-Azad, M. The possible role of NS3 protease activity of hepatitis C virus on fibrogenesis and miR-122 expression in hepatic stellate cells (2016), Acta Virol., 60, 242-248 .
[Naeem 2017] Naeem, A.; Waheed, Y. Sequence analysis of hepatitis C virus nonstructural protein 3-4A serine protease and prediction of conserved B and T cell epitopes (2017), Biomed. Rep., 7, 563-566 .
[Dietz 2015] Dietz, J.; Lutz, T.; Knecht, G.; Gute, P.; Berkowski, C.; Lange, C.M.; Khaykin, P.; Stephan, C.; Brodt, H.R.; Herrmann, E.; Zeuzem, S.; Sarrazin, C. Evolution and function of the HCV NS3 protease in patients with acute hepatitis C and HIV coinfection (2015), Virology, 485, 213-222 .